# PCDHA10
Type: protein
Organism: Homo sapiens
Identifier: Q9Y5I2
Protein name: Protocadherin alpha-10

Targets:
PCDHA10 up-regulates the activity of ITGB1 by binding. PMID 16697637
PCDHA10 up-regulates the activity of PCDHGA1 by binding. PMID 16697637
PCDHA10 up-regulates the activity of PCDHGA10 by binding. PMID 16697637
PCDHA10 up-regulates the activity of PCDHGA11 by binding. PMID 16697637
PCDHA10 up-regulates the activity of PCDHGA12 by binding. PMID 16697637
PCDHA10 up-regulates the activity of PCDHGA2 by binding. PMID 16697637
PCDHA10 up-regulates the activity of PCDHGA3 by binding. PMID 16697637
PCDHA10 up-regulates the activity of PCDHGA4 by binding. PMID 16697637
PCDHA10 up-regulates the activity of PCDHGA5 by binding. PMID 16697637
PCDHA10 up-regulates the activity of PCDHGA6 by binding. PMID 16697637
PCDHA10 up-regulates the activity of PCDHGA7 by binding. PMID 16697637
PCDHA10 up-regulates the activity of PCDHGA8 by binding. PMID 16697637
PCDHA10 up-regulates the activity of PCDHGA9 by binding. PMID 16697637
PCDHA10 up-regulates the activity of PCDHGB1 by binding. PMID 16697637
PCDHA10 up-regulates the activity of PCDHGB2 by binding. PMID 16697637
PCDHA10 up-regulates the activity of PCDHGB3 by binding. PMID 16697637
PCDHA10 up-regulates the activity of PCDHGB4 by binding. PMID 16697637
PCDHA10 up-regulates the activity of PCDHGB5 by binding. PMID 16697637
PCDHA10 up-regulates the activity of PCDHGB6 by binding. PMID 16697637
PCDHA10 up-regulates the activity of PCDHGB7 by binding. PMID 16697637
PCDHA10 up-regulates the activity of PCDHGC3 by binding. PMID 16697637
PCDHA10 up-regulates the activity of PCDHGC4 by binding. PMID 16697637
PCDHA10 up-regulates the activity of PCDHGC5 by binding. PMID 16697637